Drug: Semaxanib (USAN/INN)
KEGG drug D05819

Properties
- Formula: C15H14N2O
- Exact mass: 238.1106
- Mol weight: 238.28

Efficacy
- Antineoplastic, Angiogenesis inhibitor, Receptor tyrosine kinase inhibitor

Targets
- FLT3 (CD135)
- VEGFR2 (KDR)
- KIT (CD117)

Pathways of the targets
- VEGF signaling pathway (hsa04370)
- Focal adhesion (hsa04510)
- Pathways in cancer (hsa05200)

Interactions
- Drug interaction

Class
- Antineoplastic
- DG01918  Tyrosine kinase inhibitor
- DG01917  Receptor tyrosine kinase inhibitor

Classification
- Drug groups > Antineoplastic > DG01918  Tyrosine kinase inhibitor > DG01917  Receptor tyrosine kinase inhibitor
- Target-based classification of drugs > Protein kinases > Receptor tyrosine kinases (RTK) > PDGFR family > KIT (CD117)
- Target-based classification of drugs > Protein kinases > Receptor tyrosine kinases (RTK) > PDGFR family > FLT3 (CD135)
- Target-based classification of drugs > Protein kinases > Receptor tyrosine kinases (RTK) > VEGFR family > VEGFR2 (KDR)

Cross-references
- CAS: 194413-58-6
- PubChem: 47207480
- PDB-CCD: X2M[PDBj]
- LigandBox: D05819
